RHEA:22708: glutathione thiolesterase

Enzyme classification: EC 3.1.2.7, glutathione thiolesterase
Equation: an S-acylglutathione + H2O = a carboxylate + glutathione + H(+)
Left side:
- an S-acylglutathione [S-acylglutathionate(1−)]: CHEBI:60058; formula C11H15N3O7SR, charge -1; SMILES *C(=O)SC[C@H](NC(=O)CC[C@H]([NH3+])C(=O)[O-])C(=O)NCC(=O)[O-]
- H2O [water]: CHEBI:15377; formula H2O, charge 0; SMILES O
Right side:
- a carboxylate [carboxylic acid anion]: CHEBI:29067; formula CO2R, charge -1; SMILES [1*]C(=O)[O-]
- glutathione [glutathionate(1−)]: CHEBI:57925; formula C10H16N3O6S, charge -1; SMILES [NH3+][C@@H](CCC(=O)N[C@@H](CS)C(=O)NCC(=O)[O-])C(=O)[O-]
- H(+) [hydron]: CHEBI:15378; formula H, charge 1; SMILES [H+]
Reaction SMILES (left to right): *C(=O)SC[C@H](NC(=O)CC[C@H]([NH3+])C(=O)[O-])C(=O)NCC(=O)[O-].[H]O[H]>>[1*]C(=O)[O-].[NH3+][C@@H](CCC(=O)N[C@@H](CS)C(=O)NCC(=O)[O-])C(=O)[O-].[H+]
Status: approved, chemically balanced.
Gene Ontology function: GO:0047951 glutathione thiolesterase activity
Cross-references: MetaCyc GLUTATHIONE-THIOESTERASE-RXN; KEGG R00547
Specific form of: a thioester + H2O = a thiol + a carboxylate + H(+) (RHEA:82919)
General form of 2 reaction(s):
- S-formylglutathione + H2O = formate + glutathione + H(+) (RHEA:14961)
- an S-(2-hydroxyacyl)glutathione + H2O = a 2-hydroxy carboxylate + glutathione + H(+) (RHEA:21864)

Literature: PMID:13130552
